Levorphanol Action Pathway
Source: PathBank, through Pathway Commons. Organism: Homo sapiens.
Genes (36): ABCC8, ALG10B, ATP1A1, ATP1A2, ATP1A3, ATP1A4, ATP1B1, ATP1B2, ATP1B3, CACNA1A, CACNA1C, CACNA1G, CACNA1H, CACNA2D2, CACNB1, CHRNA4, CHRNB2, FXYD2, GRIN1, GRIN2A, GRIN3A, KCND2, KCNE2, KCNH2, KCNIP2, KCNQ2, KCNQ3, KCNQ4, KCNQ5, ORAI1, SCN10A, SCN1B, SCN5A, SNTA1, SNTB1, SNTB2
Small molecules (3): calcium(2+); potassium(1+); sodium(1+)
Pathway Commons derived these pairs by rule from the database's reactions. Any PMIDs belong to those reactions, and may not test the pair.

Binary relations derived from the pathway's reactions:
Each of ABCC8, KCND2, KCNE2, KCNH2, KCNIP2 catalyses a step that precedes the step catalysed by ATP1A1, ATP1A2, ATP1A3, ATP1A4, ATP1B1, ATP1B2, ATP1B3, FXYD2 [PMID 2430951, 2477373, 2559024, 2838329, 8798450, 8918259 and 64 more].
ALG10B catalyses a step that precedes the step catalysed by ATP1A1, ATP1A2, ATP1A3, ATP1A4, ATP1B1, ATP1B2, ATP1B3, FXYD2.
Each of ATP1A1, ATP1A2, ATP1A3, ATP1A4, ATP1B1, ATP1B2, ATP1B3, FXYD2 catalyses a step that precedes the step catalysed by CHRNA4, CHRNB2, SCN10A, SCN1B, SCN5A [PMID 1309946, 1325650, 2430951, 2477373, 2559024, 2838329 and 51 more]; SNTA1, SNTB1, SNTB2.
Each of CHRNA4, CHRNB2 catalyses a step that precedes the step catalysed by ATP1A1, ATP1A2, ATP1A3, ATP1A4, ATP1B1, ATP1B2, ATP1B3, FXYD2 [PMID 1309946, 1325650, 2430951, 2477373, 2559024, 2838329 and 51 more].
Each of ABCC8, KCND2, KCNE2, KCNH2, KCNIP2 controls transport of the chemical potassium(1+) [PMID 9023774, 9230439, 9452476, 9831708, 10025409, 10219239 and 51 more].
ALG10B controls transport of the chemical potassium(1+).
Each of CACNA1A, CACNB1, GRIN1, GRIN2A, ORAI1 controls transport of the chemical calcium(2+) [PMID 1309948, 2457808, 2844759, 5961668, 6218823, 8107964 and 49 more].
Each of CACNA1C, CACNA2D2 controls transport of the chemical calcium(2+) [PMID 1309948, 2457808, 2844759, 5961668, 6218823, 7641683 and 63 more].
Each of CACNA1G, CACNA1H, GRIN3A, KCNQ2, KCNQ3, KCNQ4, KCNQ5 controls transport of the chemical calcium(2+).
Each of CHRNA4, CHRNB2 controls transport of the chemical sodium(1+) [PMID 1309946, 1325650, 7720699, 8626462, 8987816, 9037075 and 38 more]; potassium(1+); calcium(2+) [PMID 1309948, 2457808, 2844759, 5961668, 6218823, 8107964 and 49 more].
Each of SCN10A, SCN1B, SCN5A controls transport of the chemical sodium(1+) [PMID 1309946, 1325650, 7720699, 8626462, 8987816, 9037075 and 38 more].
Each of SNTA1, SNTB1, SNTB2 controls transport of the chemical sodium(1+).
Found in complexes with one another: ATP1A1, ATP1A2, ATP1A3, ATP1A4, ATP1B1, ATP1B2, ATP1B3, FXYD2 [PMID 14681455, 18075585, 19542013, 21228272, 25772291, 35803952 and 1 more].
Found in complexes with one another: CACNA1A, CACNA2D2, CACNB1.
Found in complexes with one another: GRIN1, GRIN2A, GRIN3A [PMID 14681455, 18184566, 19793963, 22246434, 24386575, 25556790 and 1 more].
Found in complexes with one another: CHRNA4, CHRNB2 [PMID 12202488].
Found in complexes with one another: KCND2, KCNIP2 [PMID 11747815, 14681455].
Found in complexes with one another: SCN10A, SCN1B.